Protein: WT1 (WT1 transcription factor)
Species: Homo sapiens
Database: PhosphoSitePlus regulatory sites
Protein type: C2H2-type zinc finger protein; DNA-binding; Nucleolus; Transcription factor; Tumor suppressor
UniProt: P19544-7

Modified sites with a known effect (4):
- S63 phosphorylation: ERLQGRRsRGASGSE | function: protein degradation; molecular association, regulation; ubiquitination | process: carcinogenesis, inhibited; cell growth, inhibited; transcription, inhibited | protein binding: FBXW8 (induced) | PMID 33184107
- S67 phosphorylation: GRRSRGAsGSEPQQM | function: protein stabilization | process: carcinogenesis, induced; cell growth, induced | PMID 29040381
- S365 phosphorylation: KDCERRFsRSDQLKR | domain zf-C2H2 | process: transcription, altered | note: Phosphorylation of S365 inhibited WT1 DNA-binding, and thereby decreased WT1 transcriptional repression activity. | PMID 9366517
- S393 phosphorylation: KTCQRKFsRSDHLKT | domain zf-C2H2 | process: transcription, altered | note: Phosphorylation of S365 and S393 inhibited WT1 DNA-binding, and thereby decreased WT1 transcriptional repression activity. | PMID 9366517
